One subsystem of iB21_1397, a genome-scale metabolic model of Escherichia coli BL21(DE3): 133 reactions and 51 genes.

1. 3-oxoacyl-[acyl-carrier-protein] reductase (n-C4:0), EC 1.1.1.100
   Acetoacetyl-ACP + H+ + Nicotinamide adenine dinucleotide phosphate - reduced <-> (3R)-3-Hydroxyacyl-[acyl-carrier protein] + Nicotinamide adenine dinucleotide phosphate  (cytosol)
   Genes: fabG

2. 3-hydroxyacyl-[acyl-carrier-protein] dehydratase (n-C4:0), EC 4.2.1.58
   (3R)-3-Hydroxyacyl-[acyl-carrier protein] -> But-2-enoyl-[acyl-carrier protein] + H2O  (cytosol)
   Genes: fabA or fabZ

3. Enoyl-[acyl-carrier-protein] reductase (NADH) (n-C4:0), EC 2.3.1.-
   But-2-enoyl-[acyl-carrier protein] + H+ + Nicotinamide adenine dinucleotide - reduced -> Butyryl-ACP (n-C4:0ACP) + Nicotinamide adenine dinucleotide  (cytosol)
   Genes: fabI

4. 3-oxoacyl-[acyl-carrier-protein] synthase (n-C6:0), EC 2.3.1.86
   Butyryl-ACP (n-C4:0ACP) + H+ + Malonyl-[acyl-carrier protein] -> 3-Oxohexanoyl-[acyl-carrier protein] + Acyl carrier protein + CO2  (cytosol)
   Genes: fabF or fabB

5. 3-oxoacyl-[acyl-carrier-protein] reductase (n-C6:0), EC 2.3.1.86, 2.3.1.-, 2.3.1.85, 1.1.1.100
   3-Oxohexanoyl-[acyl-carrier protein] + H+ + Nicotinamide adenine dinucleotide phosphate - reduced <-> (R)-3-Hydroxyhexanoyl-[acyl-carrier protein] + Nicotinamide adenine dinucleotide phosphate  (cytosol)
   Genes: fabG

6. 3-hydroxyacyl-[acyl-carrier-protein] dehydratase (n-C6:0), EC 2.3.1.85, 4.2.1.58, 2.3.1.86, 4.2.1.59, 2.3.1.-
   (R)-3-Hydroxyhexanoyl-[acyl-carrier protein] -> H2O + Trans-Hex-2-enoyl-[acyl-carrier protein]  (cytosol)
   Genes: fabA or fabZ

7. Enoyl-[acyl-carrier-protein] reductase (NADH) (n-C6:0), EC 2.3.1.-
   H+ + Nicotinamide adenine dinucleotide - reduced + Trans-Hex-2-enoyl-[acyl-carrier protein] -> Hexanoyl-ACP (n-C6:0ACP) + Nicotinamide adenine dinucleotide  (cytosol)
   Genes: fabI

8. 3-oxoacyl-[acyl-carrier-protein] synthase (n-C8:0), EC 2.3.1.86
   H+ + Hexanoyl-ACP (n-C6:0ACP) + Malonyl-[acyl-carrier protein] -> 3-Oxooctanoyl-[acyl-carrier protein] + Acyl carrier protein + CO2  (cytosol)
   Genes: fabB or fabF

9. 3-oxoacyl-[acyl-carrier-protein] reductase (n-C8:0), EC 2.3.1.86, 2.3.1.-, 2.3.1.85, 1.1.1.100
   3-Oxooctanoyl-[acyl-carrier protein] + H+ + Nicotinamide adenine dinucleotide phosphate - reduced <-> (R)-3-Hydroxyoctanoyl-[acyl-carrier protein] + Nicotinamide adenine dinucleotide phosphate  (cytosol)
   Genes: fabG

10. 3-hydroxyacyl-[acyl-carrier-protein] dehydratase (n-C8:0), EC 2.3.1.85, 4.2.1.58, 2.3.1.86, 4.2.1.61, 4.2.1.59, 2.3.1.-
   (R)-3-Hydroxyoctanoyl-[acyl-carrier protein] -> H2O + Trans-Oct-2-enoyl-[acyl-carrier protein]  (cytosol)
   Genes: fabA or fabZ

11. Enoyl-[acyl-carrier-protein] reductase (NADH) (n-C8:0), EC 2.3.1.-
   H+ + Nicotinamide adenine dinucleotide - reduced + Trans-Oct-2-enoyl-[acyl-carrier protein] -> Nicotinamide adenine dinucleotide + Octanoyl-ACP (n-C8:0ACP)  (cytosol)
   Genes: fabI

12. 3-oxoacyl-[acyl-carrier-protein] synthase (n-C10:0), EC 2.3.1.86
   H+ + Malonyl-[acyl-carrier protein] + Octanoyl-ACP (n-C8:0ACP) -> 3-Oxodecanoyl-[acyl-carrier protein] + Acyl carrier protein + CO2  (cytosol)
   Genes: fabB or fabF

13. 3-oxoacyl-[acyl-carrier-protein] reductase (n-C10:0), EC 2.3.1.86, 2.3.1.-, 2.3.1.85, 1.1.1.100
   3-Oxodecanoyl-[acyl-carrier protein] + H+ + Nicotinamide adenine dinucleotide phosphate - reduced <-> (R)-3-Hydroxydecanoyl-[acyl-carrier protein] + Nicotinamide adenine dinucleotide phosphate  (cytosol)
   Genes: fabG

14. 3-hydroxyacyl-[acyl-carrier-protein] dehydratase (n-C10:0), EC 2.3.1.85, 4.2.1.58, 4.2.1.60, 2.3.1.86, 4.2.1.61, 4.2.1.59, 2.3.1.-
   (R)-3-Hydroxydecanoyl-[acyl-carrier protein] -> H2O + Trans-Dec-2-enoyl-[acyl-carrier protein]  (cytosol)
   Genes: fabA or fabZ

15. Enoyl-[acyl-carrier-protein] reductase (NADH) (n-C10:0), EC 2.3.1.-
   H+ + Nicotinamide adenine dinucleotide - reduced + Trans-Dec-2-enoyl-[acyl-carrier protein] -> Decanoyl-ACP (n-C10:0ACP) + Nicotinamide adenine dinucleotide  (cytosol)
   Genes: fabI

16. 3-oxoacyl-[acyl-carrier-protein] synthase (n-C12:0), EC 2.3.1.86
   Decanoyl-ACP (n-C10:0ACP) + H+ + Malonyl-[acyl-carrier protein] -> 3-Oxododecanoyl-[acyl-carrier protein] + Acyl carrier protein + CO2  (cytosol)
   Genes: fabF or fabB

17. 3-oxoacyl-[acyl-carrier-protein] reductase (n-C12:0), EC 2.3.1.86, 2.3.1.-, 2.3.1.85, 1.1.1.100
   3-Oxododecanoyl-[acyl-carrier protein] + H+ + Nicotinamide adenine dinucleotide phosphate - reduced <-> (R)-3-Hydroxydodecanoyl-[acyl-carrier protein] + Nicotinamide adenine dinucleotide phosphate  (cytosol)
   Genes: fabG

18. 3-hydroxyacyl-[acyl-carrier-protein] dehydratase (n-C12:0), EC 2.3.1.85, 4.2.1.58, 4.2.1.60, 2.3.1.86, 4.2.1.61, 4.2.1.59, 2.3.1.-
   (R)-3-Hydroxydodecanoyl-[acyl-carrier protein] -> H2O + Trans-Dodec-2-enoyl-[acyl-carrier protein]  (cytosol)
   Genes: fabZ or fabA

19. Enoyl-[acyl-carrier-protein] reductase (NADH) (n-C12:0), EC 2.3.1.-
   H+ + Nicotinamide adenine dinucleotide - reduced + Trans-Dodec-2-enoyl-[acyl-carrier protein] -> Dodecanoyl-ACP (n-C12:0ACP) + Nicotinamide adenine dinucleotide  (cytosol)
   Genes: fabI

20. 3-oxoacyl-[acyl-carrier-protein] synthase (n-C14:0), EC 2.3.1.86
   Dodecanoyl-ACP (n-C12:0ACP) + H+ + Malonyl-[acyl-carrier protein] -> 3-Oxotetradecanoyl-[acyl-carrier protein] + Acyl carrier protein + CO2  (cytosol)
   Genes: fabB or fabF

21. 3-oxoacyl-[acyl-carrier-protein] reductase (n-C14:0), EC 2.3.1.86, 2.3.1.-, 2.3.1.85, 1.1.1.100
   3-Oxotetradecanoyl-[acyl-carrier protein] + H+ + Nicotinamide adenine dinucleotide phosphate - reduced <-> (R)-3-Hydroxytetradecanoyl-[acyl-carrier protein] + Nicotinamide adenine dinucleotide phosphate  (cytosol)
   Genes: fabG

22. 3-hydroxyacyl-[acyl-carrier-protein] dehydratase (n-C14:0), EC 2.3.1.85, 2.3.1.86, 4.2.1.61, 4.2.1.59, 2.3.1.-
   (R)-3-Hydroxytetradecanoyl-[acyl-carrier protein] -> H2O + Trans-Tetradec-2-enoyl-[acyl-carrier protein]  (cytosol)
   Genes: fabA or fabZ

23. Enoyl-[acyl-carrier-protein] reductase (NADH) (n-C14:0), EC 2.3.1.-
   H+ + Nicotinamide adenine dinucleotide - reduced + Trans-Tetradec-2-enoyl-[acyl-carrier protein] -> Myristoyl-ACP (n-C14:0ACP) + Nicotinamide adenine dinucleotide  (cytosol)
   Genes: fabI

24. 3-oxoacyl-[acyl-carrier-protein] synthase (n-C16:0), EC 2.3.1.86
   H+ + Malonyl-[acyl-carrier protein] + Myristoyl-ACP (n-C14:0ACP) -> 3-Oxohexadecanoyl-[acyl-carrier protein] + Acyl carrier protein + CO2  (cytosol)
   Genes: fabB or fabF

25. 3-oxoacyl-[acyl-carrier-protein] reductase (n-C16:0), EC 2.3.1.86, 2.3.1.-, 2.3.1.85, 1.1.1.100
   3-Oxohexadecanoyl-[acyl-carrier protein] + H+ + Nicotinamide adenine dinucleotide phosphate - reduced <-> R-3-hydroxypalmitoyl-[acyl-carrier protein] + Nicotinamide adenine dinucleotide phosphate  (cytosol)
   Genes: fabG

26. 3-hydroxyacyl-[acyl-carrier-protein] dehydratase (n-C16:0), EC 2.3.1.85, 2.3.1.86, 4.2.1.61, 4.2.1.59, 2.3.1.-
   R-3-hydroxypalmitoyl-[acyl-carrier protein] -> H2O + Trans-Hexadec-2-enoyl-[acyl-carrier protein]  (cytosol)
   Genes: fabA or fabZ

27. Enoyl-[acyl-carrier-protein] reductase (NADH) (n-C16:0), EC 1.3.1.9
   H+ + Nicotinamide adenine dinucleotide - reduced + Trans-Hexadec-2-enoyl-[acyl-carrier protein] -> Nicotinamide adenine dinucleotide + Palmitoyl-ACP (n-C16:0ACP)  (cytosol)
   Genes: fabI

28. 3-oxoacyl-[acyl-carrier-protein] synthase (n-C18:0), EC 2.3.1.41
   H+ + Malonyl-[acyl-carrier protein] + Palmitoyl-ACP (n-C16:0ACP) -> 3-Oxooctadecanoyl-[acyl-carrier protein] + Acyl carrier protein + CO2  (cytosol)
   Genes: fabF or fabB

29. 3-oxoacyl-[acyl-carrier-protein] reductase (n-C18:0), EC 1.1.1.100
   3-Oxooctadecanoyl-[acyl-carrier protein] + H+ + Nicotinamide adenine dinucleotide phosphate - reduced <-> (R)-3-Hydroxyoctadecanoyl-[acyl-carrier protein] + Nicotinamide adenine dinucleotide phosphate  (cytosol)
   Genes: fabG

30. 3-hydroxyacyl-[acyl-carrier-protein] dehydratase (n-C18:0), EC 4.2.1.61, 4.2.1.-, 2.3.1.-
   (R)-3-Hydroxyoctadecanoyl-[acyl-carrier protein] -> H2O + Trans-octadec-2-enoyl-[acyl-carrier protein]  (cytosol)
   Genes: fabA or fabZ

31. Enoyl-[acyl-carrier-protein] reductase (NADH) (n-C18:0), EC 1.3.1.9
   H+ + Nicotinamide adenine dinucleotide - reduced + Trans-octadec-2-enoyl-[acyl-carrier protein] -> Nicotinamide adenine dinucleotide + Octadecanoyl-ACP (n-C18:0ACP)  (cytosol)
   Genes: fabI

32. Enoyl-[acyl-carrier-protein] reductase (NADPH) (n-C18:0), EC 1.3.1.10
   H+ + Nicotinamide adenine dinucleotide phosphate - reduced + Trans-octadec-2-enoyl-[acyl-carrier protein] -> Nicotinamide adenine dinucleotide phosphate + Octadecanoyl-ACP (n-C18:0ACP)  (cytosol)
   Genes: fabI

33. Acyl-[acyl-carrier-protein] synthetase (n-C14:0), EC 6.2.1.20
   Acyl carrier protein + ATP + Tetradecanoate (n-C14:0) -> AMP + Myristoyl-ACP (n-C14:0ACP) + Diphosphate  (cytosol)
   Genes: aas and acpP

34. Fatty-acyl-ACP hydrolase, EC 3.1.2.14
   H2O + Myristoyl-ACP (n-C14:0ACP) -> Acyl carrier protein + H+ + Tetradecanoate (n-C14:0)  (cytosol)
   Genes: acpH

35. Acyl-[acyl-carrier-protein] synthetase  (n-C14:1), EC 6.2.1.20
   Acyl carrier protein + ATP + Tetradecenoate (n-C14:1) -> AMP + Diphosphate + Cis-tetradec-7-enoyl-[acyl-carrier protein] (n-C14:1)  (cytosol)
   Genes: aas and acpP

36. 3-oxoacyl-[acyl-carrier-protein] synthase (n-C16:1), EC 2.3.1.41
   H+ + Malonyl-[acyl-carrier protein] + Cis-tetradec-7-enoyl-[acyl-carrier protein] (n-C14:1) -> 3-oxo-cis-palm-9-eoyl-[acyl-carrier protein] + Acyl carrier protein + CO2  (cytosol)
   Genes: fabB

37. 3-oxoacyl-[acyl-carrier-protein] reductase (n-C16:1), EC 1.1.1.100
   3-oxo-cis-palm-9-eoyl-[acyl-carrier protein] + H+ + Nicotinamide adenine dinucleotide phosphate - reduced -> (R)-3-hydroxy-cis-palm-9-eoyl-[acyl-carrier protein] + Nicotinamide adenine dinucleotide phosphate  (cytosol)
   Genes: fabG

38. 3-hydroxyacyl-[acyl-carrier-protein] dehydratase (n-C16:1), EC 4.2.1.61
   (R)-3-hydroxy-cis-palm-9-eoyl-[acyl-carrier protein] -> H2O + Trans-3-cis-9-palmitoleoyl-[acyl-carrier protein]  (cytosol)
   Genes: fabZ or fabA

39. Enoyl-[acyl-carrier-protein] reductase (NADH) (n-C16:1), EC 1.3.1.9
   H+ + Nicotinamide adenine dinucleotide - reduced + Trans-3-cis-9-palmitoleoyl-[acyl-carrier protein] -> Cis-hexadec-9-enoyl-[acyl-carrier protein] (n-C16:1) + Nicotinamide adenine dinucleotide  (cytosol)
   Genes: fabI

40. 3-oxoacyl-[acyl-carrier-protein] synthase (n-C18:1), EC 2.3.1.179
   H+ + Cis-hexadec-9-enoyl-[acyl-carrier protein] (n-C16:1) + Malonyl-[acyl-carrier protein] -> 3-oxo-cis-vacc-11-enoyl-[acyl-carrier protein] + Acyl carrier protein + CO2  (cytosol)
   Genes: fabF

41. 3-oxoacyl-[acyl-carrier-protein] reductase (n-C18:1), EC 1.1.1.100
   3-oxo-cis-vacc-11-enoyl-[acyl-carrier protein] + H+ + Nicotinamide adenine dinucleotide phosphate - reduced -> (R)-3-hydroxy-cis-vacc-11-enoyl-[acyl-carrier protein] + Nicotinamide adenine dinucleotide phosphate  (cytosol)
   Genes: fabG

42. 3-hydroxyacyl-[acyl-carrier-protein] dehydratase (n-C18:1), EC 4.2.1.61
   (R)-3-hydroxy-cis-vacc-11-enoyl-[acyl-carrier protein] -> H2O + Trans-3-cis-11-vacceoyl-[acyl-carrier protein]  (cytosol)
   Genes: fabA or fabZ

43. Enoyl-[acyl-carrier-protein] reductase (NADH) (n-C18:1), EC 1.3.1.9
   H+ + Nicotinamide adenine dinucleotide - reduced + Trans-3-cis-11-vacceoyl-[acyl-carrier protein] -> Nicotinamide adenine dinucleotide + Cis-octadec-11-enoyl-[acyl-carrier protein] (n-C18:1)  (cytosol)
   Genes: fabI

44. Enoyl-[acyl-carrier-protein] reductase (NADPH) (n-C18:1), EC 1.3.1.10
   H+ + Nicotinamide adenine dinucleotide phosphate - reduced + Trans-3-cis-11-vacceoyl-[acyl-carrier protein] -> Nicotinamide adenine dinucleotide phosphate + Cis-octadec-11-enoyl-[acyl-carrier protein] (n-C18:1)  (cytosol)
   Genes: fabI

45. Acyl-[acyl-carrier-protein] synthetase  (n-C16:0), EC 6.2.1.20
   Acyl carrier protein + ATP + Hexadecanoate (n-C16:0) -> AMP + Palmitoyl-ACP (n-C16:0ACP) + Diphosphate  (cytosol)
   Genes: aas and acpP

46. Fatty-acyl-ACP hydrolase, EC 3.1.2.14
   H2O + Palmitoyl-ACP (n-C16:0ACP) -> Acyl carrier protein + H+ + Hexadecanoate (n-C16:0)  (cytosol)
   Genes: acpH

47. Acyl-[acyl-carrier-protein] synthetase  (n-C16:1)
   Acyl carrier protein + ATP + Hexadecenoate (n-C16:1) -> AMP + Cis-hexadec-9-enoyl-[acyl-carrier protein] (n-C16:1) + Diphosphate  (cytosol)
   Genes: aas and acpP

48. Fatty-acyl-ACP hydrolase, EC 3.1.2.14
   H2O + Cis-hexadec-9-enoyl-[acyl-carrier protein] (n-C16:1) -> Acyl carrier protein + H+ + Hexadecenoate (n-C16:1)  (cytosol)
   Genes: acpH

49. Acyl-[acyl-carrier-protein] synthetase  (n-C18:1)
   Acyl carrier protein + ATP + Octadecenoate (n-C18:1) -> AMP + Cis-octadec-11-enoyl-[acyl-carrier protein] (n-C18:1) + Diphosphate  (cytosol)
   Genes: aas and acpP

50. Acyl-[acyl-carrier-protein] synthetase  (n-C18:0), EC 6.2.1.20
   Acyl carrier protein + ATP + Octadecanoate (n-C18:0) -> AMP + Octadecanoyl-ACP (n-C18:0ACP) + Diphosphate  (cytosol)
   Genes: aas and acpP

51. Acyl-[acyl-carrier-protein] synthetase  (n-C12:0), EC 6.2.1.
   Acyl carrier protein + ATP + Dodecanoate (n-C12:0) -> AMP + Dodecanoyl-ACP (n-C12:0ACP) + Diphosphate  (cytosol)
   Genes: aas and acpP

52. Fatty-acyl-ACP hydrolase, EC 3.1.2.21
   Dodecanoyl-ACP (n-C12:0ACP) + H2O -> Acyl carrier protein + Dodecanoate (n-C12:0) + H+  (cytosol)
   Genes: acpH

53. Acyl-[acyl-carrier-protein] synthetase  (n-C10:0), EC 6.2.1.20
   Acyl carrier protein + ATP + Decanoate (n-C10:0) -> AMP + Decanoyl-ACP (n-C10:0ACP) + Diphosphate  (cytosol)
   Genes: aas and acpP

54. Fatty-acyl-ACP hydrolase, EC 3.1.2.21
   Decanoyl-ACP (n-C10:0ACP) + H2O -> Acyl carrier protein + Decanoate (n-C10:0) + H+  (cytosol)
   Genes: acpH

55. Acyl-[acyl-carrier-protein] synthetase  (n-C8:0), EC 6.2.1.
   Acyl carrier protein + ATP + Octanoate (n-C8:0) -> AMP + Octanoyl-ACP (n-C8:0ACP) + Diphosphate  (cytosol)
   Genes: aas and acpP

56. Fatty-acyl-ACP hydrolase, EC 3.1.2.21
   H2O + Octanoyl-ACP (n-C8:0ACP) -> Acyl carrier protein + H+ + Octanoate (n-C8:0)  (cytosol)
   Genes: acpH

57. Enoyl-[acyl-carrier-protein] reductase (NADPH) (n-C16:1), EC 1.3.1.10
   H+ + Nicotinamide adenine dinucleotide phosphate - reduced + Trans-3-cis-9-palmitoleoyl-[acyl-carrier protein] -> Cis-hexadec-9-enoyl-[acyl-carrier protein] (n-C16:1) + Nicotinamide adenine dinucleotide phosphate  (cytosol)
   Genes: fabI

58. Fatty-acyl-ACP hydrolase, EC 3.1.2.14
   H2O + Cis-tetradec-7-enoyl-[acyl-carrier protein] (n-C14:1) -> Acyl carrier protein + H+ + Tetradecenoate (n-C14:1)  (cytosol)
   Genes: acpH

59. Enoyl-[acyl-carrier-protein] reductase (NADPH) (n-C16:0), EC 1.3.1.10
   H+ + Nicotinamide adenine dinucleotide phosphate - reduced + Trans-Hexadec-2-enoyl-[acyl-carrier protein] -> Nicotinamide adenine dinucleotide phosphate + Palmitoyl-ACP (n-C16:0ACP)  (cytosol)
   Genes: fabI

60. Enoyl-[acyl-carrier-protein] reductase (NADPH) (n-C14:0), EC 2.3.1.86
   H+ + Nicotinamide adenine dinucleotide phosphate - reduced + Trans-Tetradec-2-enoyl-[acyl-carrier protein] -> Myristoyl-ACP (n-C14:0ACP) + Nicotinamide adenine dinucleotide phosphate  (cytosol)
   Genes: fabI

61. Enoyl-[acyl-carrier-protein] reductase (NADPH) (n-C12:0), EC 2.3.1.86
   H+ + Nicotinamide adenine dinucleotide phosphate - reduced + Trans-Dodec-2-enoyl-[acyl-carrier protein] -> Dodecanoyl-ACP (n-C12:0ACP) + Nicotinamide adenine dinucleotide phosphate  (cytosol)
   Genes: fabI

62. Enoyl-[acyl-carrier-protein] reductase (NADPH) (n-C10:0), EC 2.3.1.86
   H+ + Nicotinamide adenine dinucleotide phosphate - reduced + Trans-Dec-2-enoyl-[acyl-carrier protein] -> Decanoyl-ACP (n-C10:0ACP) + Nicotinamide adenine dinucleotide phosphate  (cytosol)
   Genes: fabI

63. Trans-2-decenoyl-ACP isomerase
   Trans-Dec-2-enoyl-[acyl-carrier protein] <-> Cis-dec-3-enoyl-[acyl-carrier protein] (n-C10:1)  (cytosol)
   Genes: fabA

64. 3-oxoacyl-[acyl-carrier-protein] synthase (n-C12:1), EC 2.3.1.41
   Cis-dec-3-enoyl-[acyl-carrier protein] (n-C10:1) + H+ + Malonyl-[acyl-carrier protein] -> 3-oxo-cis-dodec-5-enoyl-[acyl-carrier protein] + Acyl carrier protein + CO2  (cytosol)
   Genes: fabB

65. 3-oxoacyl-[acyl-carrier-protein] reductase (n-C12:1), EC 1.1.1.100
   3-oxo-cis-dodec-5-enoyl-[acyl-carrier protein] + H+ + Nicotinamide adenine dinucleotide phosphate - reduced -> (R)-3-hydroxy-cis-dodec-5-enoyl-[acyl-carrier protein] + Nicotinamide adenine dinucleotide phosphate  (cytosol)
   Genes: fabG

66. 3-hydroxyacyl-[acyl-carrier-protein] dehydratase (n-C12:1), EC 4.2.1.61
   (R)-3-hydroxy-cis-dodec-5-enoyl-[acyl-carrier protein] -> H2O + Trans-3-cis-5-dodecenoyl-[acyl-carrier protein]  (cytosol)
   Genes: fabZ or fabA

67. Enoyl-[acyl-carrier-protein] reductase (NADH) (n-C12:1), EC 1.3.1.9
   H+ + Nicotinamide adenine dinucleotide - reduced + Trans-3-cis-5-dodecenoyl-[acyl-carrier protein] -> Cis-dodec-5-enoyl-[acyl-carrier protein] (n-C12:1) + Nicotinamide adenine dinucleotide  (cytosol)
   Genes: fabI

68. 3-oxoacyl-[acyl-carrier-protein] synthase (n-C14:1), EC 2.3.1.41
   Cis-dodec-5-enoyl-[acyl-carrier protein] (n-C12:1) + H+ + Malonyl-[acyl-carrier protein] -> 3-oxo-cis-myristol-7-eoyl-[acyl-carrier protein] + Acyl carrier protein + CO2  (cytosol)
   Genes: fabB

69. 3-oxoacyl-[acyl-carrier-protein] reductase (n-C14:1), EC 1.1.1.100
   3-oxo-cis-myristol-7-eoyl-[acyl-carrier protein] + H+ + Nicotinamide adenine dinucleotide phosphate - reduced -> (R)-3-hydroxy-cis-myristol-7-eoyl-[acyl-carrier protein] + Nicotinamide adenine dinucleotide phosphate  (cytosol)
   Genes: fabG

70. 3-hydroxyacyl-[acyl-carrier-protein] dehydratase (n-C14:1), EC 4.2.1.61
   (R)-3-hydroxy-cis-myristol-7-eoyl-[acyl-carrier protein] -> H2O + Trans-3-cis-7-myristoleoyl-[acyl-carrier protein]  (cytosol)
   Genes: fabA or fabZ

71. Enoyl-[acyl-carrier-protein] reductase (NADH) (n-C14:1), EC 1.3.1.9
   H+ + Nicotinamide adenine dinucleotide - reduced + Trans-3-cis-7-myristoleoyl-[acyl-carrier protein] -> Nicotinamide adenine dinucleotide + Cis-tetradec-7-enoyl-[acyl-carrier protein] (n-C14:1)  (cytosol)
   Genes: fabI

72. Enoyl-[acyl-carrier-protein] reductase (NADPH) (n-C14:1), EC 1.3.1.10
   H+ + Nicotinamide adenine dinucleotide phosphate - reduced + Trans-3-cis-7-myristoleoyl-[acyl-carrier protein] -> Nicotinamide adenine dinucleotide phosphate + Cis-tetradec-7-enoyl-[acyl-carrier protein] (n-C14:1)  (cytosol)
   Genes: fabI

73. Enoyl-[acyl-carrier-protein] reductase (NADPH) (n-C12:1), EC 1.3.1.10
   H+ + Nicotinamide adenine dinucleotide phosphate - reduced + Trans-3-cis-5-dodecenoyl-[acyl-carrier protein] -> Cis-dodec-5-enoyl-[acyl-carrier protein] (n-C12:1) + Nicotinamide adenine dinucleotide phosphate  (cytosol)
   Genes: fabI

74. Enoyl-[acyl-carrier-protein] reductase (NADPH) (n-C8:0), EC 2.3.1.86
   H+ + Nicotinamide adenine dinucleotide phosphate - reduced + Trans-Oct-2-enoyl-[acyl-carrier protein] -> Nicotinamide adenine dinucleotide phosphate + Octanoyl-ACP (n-C8:0ACP)  (cytosol)
   Genes: fabI

75. Enoyl-[acyl-carrier-protein] reductase (NADPH) (n-C6:0), EC 2.3.1.86
   H+ + Nicotinamide adenine dinucleotide phosphate - reduced + Trans-Hex-2-enoyl-[acyl-carrier protein] -> Hexanoyl-ACP (n-C6:0ACP) + Nicotinamide adenine dinucleotide phosphate  (cytosol)
   Genes: fabI

76. Enoyl-[acyl-carrier-protein] reductase (NADPH) (n-C4:0), EC 2.3.1.86
   But-2-enoyl-[acyl-carrier protein] + H+ + Nicotinamide adenine dinucleotide phosphate - reduced -> Butyryl-ACP (n-C4:0ACP) + Nicotinamide adenine dinucleotide phosphate  (cytosol)
   Genes: fabI

77. D-alanine-D-alanine ligase (reversible), EC 6.3.2.4
   2 D-Alanine + ATP <-> ADP + D-Alanyl-D-alanine + H+ + Phosphate  (cytosol)
   Genes: ddlA or ddlB

78. UDP-N-acetylmuramoyl-L-alanyl-D-glutamyl-meso-2,6-diaminopimeloyl-D-alanyl-D-alanine synthetase, EC 6.3.2.10
   D-Alanyl-D-alanine + ATP + UDP-N-acetylmuramoyl-L-alanyl-D-gamma-glutamyl-meso-2,6-diaminopimelate -> ADP + H+ + Phosphate + UDP-N-acetylmuramoyl-L-alanyl-D-glutamyl-meso-2,6-diaminopimeloyl-D-alanyl-D-alanine  (cytosol)
   Genes: murF

79. Phospho-N-acetylmuramoyl-pentapeptide-transferase (meso-2,6-diaminopimelate), EC 2.7.8.13
   Undecaprenyl phosphate + UDP-N-acetylmuramoyl-L-alanyl-D-glutamyl-meso-2,6-diaminopimeloyl-D-alanyl-D-alanine -> Undecaprenyl-diphospho-N-acetylmuramoyl-L-alanyl-D-glutamyl-meso-2,6-diaminopimeloyl-D-alanyl-D-alanine + UMP  (cytosol)
   Genes: mraY

80. UDP-N-acetylglucosamine-N-acetylmuramyl-(pentapeptide)pyrophosphoryl-undecaprenol N-acetylglucosamine transferase, EC 2.4.1.227
   UDP-N-acetyl-D-glucosamine + Undecaprenyl-diphospho-N-acetylmuramoyl-L-alanyl-D-glutamyl-meso-2,6-diaminopimeloyl-D-alanyl-D-alanine -> H+ + Undecaprenyl-diphospho-N-acetylmuramoyl-(N-acetylglucosamine)-L-ala-D-glu-meso-2,6-diaminopimeloyl-D-ala-D-ala + UDP  (cytosol)
   Genes: murG

81. Fatty-acid-CoA ligase (decanoate transport via vectoral Co-A coupling)
   ATP [cytosol] + Coenzyme A [cytosol] + Decanoate (n-C10:0) [periplasm] + H+ [periplasm] -> AMP [cytosol] + Decanoyl-CoA (n-C10:0CoA) [cytosol] + H+ [cytosol] + Diphosphate [cytosol]
   Genes: fadD or fadK

82. Fatty-acid-CoA thioesterase (decanoate), EC 3.1.2.2
   Decanoyl-CoA (n-C10:0CoA) + H2O -> Coenzyme A + Decanoate (n-C10:0) + H+  (cytosol)
   Genes: tesB

83. Fatty-acid-CoA ligase (dodecanoate transport via vectoral Co-A coupling)
   ATP [cytosol] + Coenzyme A [cytosol] + Dodecanoate (n-C12:0) [periplasm] + H+ [periplasm] -> AMP [cytosol] + Dodecanoyl-CoA (n-C12:0CoA) [cytosol] + H+ [cytosol] + Diphosphate [cytosol]
   Genes: fadK or fadD

84. Fatty-acid-CoA thioesterase (dodecanoate), EC 3.1.2.2
   Dodecanoyl-CoA (n-C12:0CoA) + H2O -> Coenzyme A + Dodecanoate (n-C12:0) + H+  (cytosol)
   Genes: tesB

85. Fatty-acid-CoA ligase (tetradecanoate transport via vectoral Co-A coupling)
   ATP [cytosol] + Coenzyme A [cytosol] + H+ [periplasm] + Tetradecanoate (n-C14:0) [periplasm] -> AMP [cytosol] + H+ [cytosol] + Diphosphate [cytosol] + Tetradecanoyl-CoA (n-C14:0CoA) [cytosol]
   Genes: fadK or fadD

86. Fatty-acid-CoA thioesterase (tetradecanoate), EC 3.1.2.2
   H2O + Tetradecanoyl-CoA (n-C14:0CoA) -> Coenzyme A + H+ + Tetradecanoate (n-C14:0)  (cytosol)
   Genes: tesB

87. Fatty-acid-CoA ligase (tetradecenoate transport via vectoral Co-A coupling)
   ATP [cytosol] + Coenzyme A [cytosol] + H+ [periplasm] + Tetradecenoate (n-C14:1) [periplasm] -> AMP [cytosol] + H+ [cytosol] + Diphosphate [cytosol] + Tetradecenoyl-CoA (n-C14:1CoA) [cytosol]
   Genes: fadK or fadD

88. Fatty-acid-CoA thioesterase (tetradecenoate)
   H2O + Tetradecenoyl-CoA (n-C14:1CoA) -> Coenzyme A + H+ + Tetradecenoate (n-C14:1)  (cytosol)
   Genes: tesB

89. Fatty-acid-CoA ligase (hexadecanoate transport via vectoral Co-A coupling)
   ATP [cytosol] + Coenzyme A [cytosol] + H+ [periplasm] + Hexadecanoate (n-C16:0) [periplasm] -> AMP [cytosol] + H+ [cytosol] + Palmitoyl-CoA (n-C16:0CoA) [cytosol] + Diphosphate [cytosol]
   Genes: fadK or fadD

90. Fatty-acid-CoA thioesterase (hexadecanoate), EC 3.1.2.22, 3.1.2.2
   H2O + Palmitoyl-CoA (n-C16:0CoA) -> Coenzyme A + H+ + Hexadecanoate (n-C16:0)  (cytosol)
   Genes: tesB

91. Fatty-acid-CoA ligase (hexadecenoate transport via vectoral Co-A coupling)
   ATP [cytosol] + Coenzyme A [cytosol] + H+ [periplasm] + Hexadecenoate (n-C16:1) [periplasm] -> AMP [cytosol] + H+ [cytosol] + Hexadecenoyl-CoA (n-C16:1CoA) [cytosol] + Diphosphate [cytosol]
   Genes: fadD or fadK

92. Fatty-acid-CoA thioesterase (hexadecenoate)
   H2O + Hexadecenoyl-CoA (n-C16:1CoA) -> Coenzyme A + H+ + Hexadecenoate (n-C16:1)  (cytosol)
   Genes: tesB

93. Fatty-acid-CoA ligase (octadecanoate transport via vectoral Co-A coupling)
   ATP [cytosol] + Coenzyme A [cytosol] + H+ [periplasm] + Octadecanoate (n-C18:0) [periplasm] -> AMP [cytosol] + H+ [cytosol] + Diphosphate [cytosol] + Stearoyl-CoA (n-C18:0CoA) [cytosol]
   Genes: fadK or fadD

94. Fatty-acid-CoA thioesterase (octadecanoate), EC 3.1.2.2
   H2O + Stearoyl-CoA (n-C18:0CoA) -> Coenzyme A + H+ + Octadecanoate (n-C18:0)  (cytosol)
   Genes: tesB

95. Fatty-acid-CoA ligase (octadecenoate transport via vectoral Co-A coupling)
   ATP [cytosol] + Coenzyme A [cytosol] + H+ [periplasm] + Octadecenoate (n-C18:1) [periplasm] -> AMP [cytosol] + H+ [cytosol] + Octadecenoyl-CoA (n-C18:1CoA) [cytosol] + Diphosphate [cytosol]
   Genes: fadD or fadK

96. Fatty-acid-CoA thioesterase (octadecenoate)
   H2O + Octadecenoyl-CoA (n-C18:1CoA) -> Coenzyme A + H+ + Octadecenoate (n-C18:1)  (cytosol)
   Genes: tesB

97. Fatty-acid-CoA ligase (hexanoate transport via vectoral Co-A coupling)
   ATP [cytosol] + Coenzyme A [cytosol] + H+ [periplasm] + Hexanoate (n-C6:0) [periplasm] -> AMP [cytosol] + H+ [cytosol] + Hexanoyl-CoA (n-C6:0CoA) [cytosol] + Diphosphate [cytosol]
   Genes: fadD or fadK

98. Fatty-acid-CoA thioesterase (hexanoate)
   H2O + Hexanoyl-CoA (n-C6:0CoA) -> Coenzyme A + H+ + Hexanoate (n-C6:0)  (cytosol)
   Genes: tesB

99. Fatty-acid-CoA ligase (octanoate transport via vectoral Co-A coupling)
   ATP [cytosol] + Coenzyme A [cytosol] + H+ [periplasm] + Octanoate (n-C8:0) [periplasm] -> AMP [cytosol] + H+ [cytosol] + Octanoyl-CoA (n-C8:0CoA) [cytosol] + Diphosphate [cytosol]
   Genes: fadD or fadK

100. Fatty-acid-CoA thioesterase (octanoate)
   H2O + Octanoyl-CoA (n-C8:0CoA) -> Coenzyme A + H+ + Octanoate (n-C8:0)  (cytosol)
   Genes: tesB

101. Ethanolamine ammonia-lyase, EC 4.3.1.7
   Ethanolamine -> Acetaldehyde + Ammonium  (cytosol)
   Genes: eutC and eutB

102. Glucosamine-1-phosphate N-acetyltransferase, EC 2.3.1.4, 2.3.1.157
   Acetyl-CoA + D-Glucosamine 1-phosphate -> N-Acetyl-D-glucosamine 1-phosphate + Coenzyme A + H+  (cytosol)
   Genes: glmU

103. UDP-N-acetylglucosamine diphosphorylase, EC 2.7.7.23
   N-Acetyl-D-glucosamine 1-phosphate + H+ + UTP -> Diphosphate + UDP-N-acetyl-D-glucosamine  (cytosol)
   Genes: glmU

104. UDP-N-acetylglucosamine:undecaprenylphosphate N-acetylglucosamine -1-phosphate transferase
   UDP-N-acetyl-D-glucosamine + Undecaprenyl phosphate -> UMP + Undecaprenyl diphospho N-acetyl-glucosamine  (cytosol)
   Genes: rfe

105. UDP-N-acetyl-D-mannosaminuronic acid transferase, EC 2.4.1.180
   UDP-N-acetyl-D-mannosaminouronate + Undecaprenyl diphospho N-acetyl-glucosamine -> H+ + UDP + Undecaprenyl-diphospho-N-acetylglucosamine-N-acetylmannosaminuronate  (cytosol)
   Genes: rffM

106. DTDP-N-4-acetamido-4,6-dideoxy-D-galactose transferase, EC 2.4.1.325
   DTDP-4-acetamido-4,6-dideoxy-D-galactose + Undecaprenyl-diphospho-N-acetylglucosamine-N-acetylmannosaminuronate -> DTDP + H+ + Undecaprenyl-diphospho N-acetylglucosamine-N-acetylmannosaminuronate-N-acetamido-4,6-dideoxy-D-galactose  (cytosol)
   Genes: rffT

107. UDP-N-acetylglucosamine 2-epimerase, EC 5.1.3.14
   UDP-N-acetyl-D-glucosamine <-> UDP-N-acetyl-D-mannosamine  (cytosol)
   Genes: rffE

108. UDP-N-acetyl-D-mannosamine oxidoreductase, EC 1.1.1.336
   H2O + 2 Nicotinamide adenine dinucleotide + UDP-N-acetyl-D-mannosamine -> 3 H+ + 2 Nicotinamide adenine dinucleotide - reduced + UDP-N-acetyl-D-mannosaminouronate  (cytosol)
   Genes: rffD

109. UDP-N-acetylglucosamine 1-carboxyvinyltransferase, EC 2.5.1.7
   Phosphoenolpyruvate + UDP-N-acetyl-D-glucosamine -> Phosphate + UDP-N-acetyl-3-O-(1-carboxyvinyl)-D-glucosamine  (cytosol)
   Genes: murA

110. UDP-N-acetylenolpyruvoylglucosamine reductase, EC 1.3.1.98
   H+ + Nicotinamide adenine dinucleotide phosphate - reduced + UDP-N-acetyl-3-O-(1-carboxyvinyl)-D-glucosamine -> Nicotinamide adenine dinucleotide phosphate + UDP-N-acetylmuramate  (cytosol)
   Genes: murB

111. UDP-N-acetylmuramoyl-L-alanine synthetase, EC 6.3.2.8
   L-Alanine + ATP + UDP-N-acetylmuramate -> ADP + H+ + Phosphate + UDP-N-acetylmuramoyl-L-alanine  (cytosol)
   Genes: murC

112. UDP-N-acetylmuramoyl-L-alanyl-D-glutamate synthetase, EC 6.3.2.9
   ATP + D-Glutamate + UDP-N-acetylmuramoyl-L-alanine -> ADP + H+ + Phosphate + UDP-N-acetylmuramoyl-L-alanyl-D-glutamate  (cytosol)
   Genes: murD

113. UDP-N-acetylmuramoyl-L-alanyl-D-glutamyl-meso-2,6-diaminopimelate synthetase, EC 6.3.2.13
   Meso-2,6-Diaminoheptanedioate + ATP + UDP-N-acetylmuramoyl-L-alanyl-D-glutamate -> ADP + H+ + Phosphate + UDP-N-acetylmuramoyl-L-alanyl-D-gamma-glutamyl-meso-2,6-diaminopimelate  (cytosol)
   Genes: murE

114. Glucose-1-phosphate thymidylyltransferase, EC 2.7.7.24
   DTTP + D-Glucose 1-phosphate + H+ -> DTDPglucose + Diphosphate  (cytosol)
   Genes: rffH

115. DTDPglucose 4,6-dehydratase, EC 4.2.1.46
   DTDPglucose -> DTDP-4-dehydro-6-deoxy-D-glucose + H2O  (cytosol)
   Genes: rffG or rfbB

116. DTDP-4-amino-4,6-dideoxy-D-glucose transaminase, EC 2.6.1.59
   DTDP-4-dehydro-6-deoxy-D-glucose + L-Glutamate -> 2-Oxoglutarate + DTDP-4-amino-4,6-dideoxy-D-galactose  (cytosol)
   Genes: rffA

117. DTDP-4-amino-4,6-dideoxy-D-glucose acetyltransferase, EC 2.3.1.210
   Acetyl-CoA + DTDP-4-amino-4,6-dideoxy-D-galactose -> Coenzyme A + DTDP-4-acetamido-4,6-dideoxy-D-galactose + H+  (cytosol)
   Genes: rffC

118. UTP-glucose-1-phosphate uridylyltransferase (irreversible), EC 2.7.7.9, 2.7.7.64
   D-Glucose 1-phosphate + H+ + UTP -> Diphosphate + UDPglucose  (cytosol)
   Genes: galU

119. UDPglucose 6-dehydrogenase, EC 1.1.1.22
   H2O + 2 Nicotinamide adenine dinucleotide + UDPglucose -> 3 H+ + 2 Nicotinamide adenine dinucleotide - reduced + UDP-D-glucuronate  (cytosol)
   Genes: ugd

120. Glutamate racemase, EC 5.1.1.3
   D-Glutamate <-> L-Glutamate  (cytosol)
   Genes: murI

121. Glutamine-fructose-6-phosphate transaminase, EC 2.6.1.16
   D-Fructose 6-phosphate + L-Glutamine -> D-Glucosamine 6-phosphate + L-Glutamate  (cytosol)
   Genes: glmS

122. Phosphoglucosamine mutase, EC 5.4.2.10
   D-Glucosamine 1-phosphate <-> D-Glucosamine 6-phosphate  (cytosol)
   Genes: glmM

123. Myo-inositol 1-phosphatase, EC 3.1.3.25
   H2O + 1D-myo-Inositol 1-phosphate -> Myo-Inositol + Phosphate  (cytosol)
   Genes: suhB

124. DTDP-4-dehydrorhamnose reductase, EC 1.1.1.133
   DTDP-4-dehydro-6-deoxy-L-mannose + H+ + Nicotinamide adenine dinucleotide phosphate - reduced -> DTDP-L-rhamnose + Nicotinamide adenine dinucleotide phosphate  (cytosol)
   Genes: rfbD

125. Undecaprenyl-diphosphatase
   H2O + Undecaprenyl diphosphate -> H+ + Phosphate + Undecaprenyl phosphate  (cytosol)
   Genes: ybjG or pgpB or bacA

126. Undecaprenyl phosphate 4-amino-4-deoxy L-arabinose synthase
   Undecaprenyl phosphate + Uridine 5''-diphospho-{beta}-4-deoxy-4-amino-L-arabinose -> Undecaprenyl phosphate-4-amino-4-deoxy-L-arabinose + UDP  (cytosol)
   Genes: arnC

127. Undecaprenyl-diphosphatase (periplasm)
   H2O + Undecaprenyl diphosphate -> H+ + Phosphate + Undecaprenyl phosphate  (periplasm)
   Genes: pgpB or bacA or ybjG

128. GDP-4-dehydro-6-deoxy-D-mannose epimerase, EC 5
   GDP-4-dehydro-6-deoxy-D-mannose -> GDP-4-oxo-L-fucose  (cytosol)
   Genes: fcl

129. GDP-4-oxo-L-fucose reductase, EC 1.1.1.271
   GDP-4-oxo-L-fucose + H+ + Nicotinamide adenine dinucleotide phosphate - reduced -> GDP-L-fucose + Nicotinamide adenine dinucleotide phosphate  (cytosol)
   Genes: fcl

130. GDP-mannose mannosyl hydrolase
   GDP-D-mannose + H2O -> GDP + H+ + D-Mannose  (cytosol)
   Genes: gmm

131. GDP-mannose phyrophosphatase, EC 3.6.1.-, 3.6.1.21
   GDP-D-mannose + H2O -> GMP + 2 H+ + D-Mannose 1-phosphate  (cytosol)
   Genes: nudK

132. Mannose-1-phosphate guanylyltransferase (GDP), EC 2.7.7.22
   GDP + H+ + D-Mannose 1-phosphate -> GDP-D-mannose + Phosphate  (cytosol)
   Genes: cpsB

133. GDP-D-mannose dehydratase, EC 4.2.1.47
   GDP-D-mannose -> GDP-4-dehydro-6-deoxy-D-mannose + H2O  (cytosol)
   Genes: gmd

Subsystem: Cell Envelope Biosynthesis